MNXR166255: assimilatory sulfite reductase (ferredoxin)

Reaction: 6 oxidized [2Fe-2S]-[ferredoxin] + hydrogen sulfide + 3 H2O = 6 reduced [2Fe-2S]-[ferredoxin] + sulfite
Not balanced or not checked.
EC numbers: 1.8.7.1 (assimilatory sulfite reductase (ferredoxin))

The same reaction in each source database:
- Rhea 23132: hydrogen sulfide + 6 oxidized [2Fe-2S]-[ferredoxin] + 3 H2O = sulfite + 6 reduced [2Fe-2S]-[ferredoxin] + 7 H(+)
